Relations between molecules in a Homo sapiens pathway from PathBank.
The pairs below are inferred automatically from reactions and complexes. Any citations are for those, not for the pair itself.

- REN catalyses a step that precedes the step catalysed by ACE.
- Angiotensin I is consumed under control of ACE.
- Angiotensin I is used to produce Ile(5)-angiotensin II.
- ACE controls production of Ile(5)-angiotensin II.
- REN controls production of Angiotensin I.
- Found in complexes with one another: AGTR1, GNAQ, GNB1, GNG2 [PMID 7972043, 9238069, 10518015, 14734786, 15004227, 15782186 and 4 more].
- AGTR1 interacts with GNAQ [PMID 17498700]; GNB1, GNG2.
- GNAQ interacts with GNB1 [PMID 26344197, 33961781, 35271311]; GNG2 [PMID 33961781].
- GNB1 interacts with GNG2 [PMID 7972043, 9238069, 9789084, 10339615, 10518015, 10744734 and 25 more].

Genes (6): ACE, AGTR1, GNAQ, GNB1, GNG2, REN
Small molecules (2): Angiotensin I; Ile(5)-angiotensin II

Pathway: Losartan Action Pathway